Pathway in cancer from the Kyoto Encyclopedia of Genes and Genomes enrichment analysis
An Integrated Analysis of mRNAs and miRNAs Microarray Profiles to Screen miRNA Signatures Involved in Nasopharyngeal Carcinoma. Lei Liu, et al. Technol Cancer Res Treat. 2020;19:1533033820956998. PMC7534087, F2

Pathway in cancer from the Kyoto Encyclopedia of Genes and Genomes enrichment analysis. The red color shows the up-regulated genes while blue color represents the down-regulated genes in nasopharyngeal carcinoma tissues. The green color indicates genes which had no significant difference between nasopharyngeal carcinoma tissues and control tissues.
